Possible Homo sapiens genes, matched automatically to the figure's text: HRG, TGFA, EGFR
Possible Mus musculus genes, matched automatically to the figure's text: Hrg, Tgfa, ras, te, Egfr, Cor

Caption: (a) ERα binds to estrogen and gets activated in the cytoplasm. After activation, ERαs dimerize and are translocated into the nucleus, where they bind to the estrogen response element (ERE) on ERα target genes. The recruitment of coactivators (CoA) and corepressors (CoR) to ERα facilitates the transcriptional activity of ERα. The activated ERα induces the expression of growth factor receptor ligands, such as TGFα and amphiregulin, and membrane tyrosine receptor kinases (e.g., HER1 and HER2) to augment the activity of the HER2 signaling pathway. (b) The non-genomic action of ERα occurs transiently outside the nucleus. The estrogen-activated ERα in the plasma membrane and/or cytosol can interact with and activate HER2, and subsequently activate a downstream signaling cascade. In addition, the overexpression of HER2 sequesters ERα in the cytosol, which augments the non-genomic activity of ERα. (c)The downstream signaling output of the HER pathway diverges into two major signaling axes: PI3K/AKT (AKT signaling module) and RAS/RAF/MEK/ERK (MAPK signaling module). These two signaling pathways are involved in cell proliferation and survival. The activation of the AKT and MAPK signaling modules phosphorylates and activates ERα. Furthermore, the activation of ERK can enhance the function of CoAs (e.g., AIB1) but diminish the function of CoRs (e.g., SMRT).
Paper: From bench to bedside: what do we know about Hormone Receptor-positive and Human Epidermal Growth Factor Receptor 2-positive breast cancer?. Victoria Shang Wu, et al. J Steroid Biochem Mol Biol. ;153:45-53. PMC4568143, F1
Pathway figure: From bench to bedside: what do we know about Hormone Receptor-positive and Human Epidermal Growth Factor Receptor 2-positive breast cancer?
